L-valine biosynthesis in Gloeothece citriformis (strain PCC 7424) (Cyanothece sp. (strain PCC 7424))

Class: Amino-acid biosynthesis

Sub-pathway: L-valine from pyruvate
Step 2 of 4: Ketol-acid reductoisomerase (NADP(+)), gene ilvC (PCC7424_2051), UniProt B7KF23, EC 1.1.1.86
  (2R)-2,3-dihydroxy-3-methylbutanoate + NADP(+) = (2S)-2-acetolactate + NADPH + H(+) [RHEA:22068]
  (2R,3R)-2,3-dihydroxy-3-methylpentanoate + NADP(+) = (S)-2-ethyl-2-hydroxy-3-oxobutanoate + NADPH + H(+) [RHEA:13493]
  Cofactors: Mg(2+)
  Function: Involved in the biosynthesis of branched-chain amino acids (BCAA). Catalyzes an alkyl-migration followed by a ketol-acid reduction of (S)-2-acetolactate (S2AL) to yield (R)-2,3-dihydroxy-isovalerate. In the isomerase reaction, S2AL is rearranged via a Mg-dependent methyl migration to produce 3-hydroxy-3-methyl-2-ketobutyrate (HMKB). In the reductase reaction, this 2-ketoacid undergoes a metal-dependent reduction by NADPH to yield (R)-2,3-dihydroxy-isovalerate.
  Evidence for the pathway: by sequence model
